Pathway figure: Genetic Manipulation of Biosynthetic Pathways in Mint
Paper: Genetic Manipulation of Biosynthetic Pathways in Mint. Lorenz K. Fuchs, et al. Front Plant Sci. 2022;13:928178. PMC9237610, F1
Possible Homo sapiens genes, matched automatically to the figure's text: CPP, HMGCR, PGR

Caption: Monoterpene biosynthesis pathway in Mentha spp. Both the MEP and the MVA pathway are shown although the MVA pathway does not provide IPP as it is blocked in peppermint trichomes. ACAT, acetyl-coenzyme A acetyltransferases (Thiolase); HMGCS, hydroxymethylglutaryl-CoA synthase; HMGCR, 3-hydroxy-3-methylglutaryl-coenzyme A reductase; MK, mevalonate kinase; PMK, phosphomevalonate kinase; MCD, mevalonate diphosphate decarboxylase; DXS, 1-deoxy-D-xylulose 5-phosphate synthase; DXR, 1-deoxy-D-xylulose 5-phosphate reductoisomerase; IspD, 2-C-methyl-D-erythritol 4-phosphate cytidylyltransferase; IspE, 4-(cytidine 5′-diphospho)-2-C-methyl-D-erythritol kinase; IspF, 2-C-methyl-D-erythritol 2,4-cyclodiphosphate synthase; IspG, 4-hydroxy-3-methylbut-2-en-1-yl diphosphate synthase; IspH, 4-hydroxy-3-methylbut-2-enyl diphosphate reductase; IDI, isopentenyl diphosphate isomerase; GPPS, geranyl diphosphate synthase; LimS, (–)-limonene synthase; L3H, (–)-4S-limonene-3-hydroxylase; IPDH, (–)-trans-isopiperitenol dehydrogenase; IPR, (–)-trans-isopiperitenone reductase; IPGI, (+)-cis-isopulegone isomerase; PGR, (+)-pulegone reductase; MFS:(+)-menthofuran synthase; MMR, (–)-menthone: (–)-menthol reductase; MNMR, (–)-menthone: (–)-neomenthol reductase; L6H, (–)-4S-limonene-6-hydroxylase; CDH, (+)-trans-carveol dehydrogenase. The absolute stereochemistry, corresponding to the optical rotation signs, is provided structurally.
